APBB1IP
Organism: Homo sapiens
Identifier: Q7Z5R6
Protein name: Amyloid beta A4 precursor protein-binding family B member 1-interacting protein

Regulation collected from pathway and interaction resources:
CREB1 (Cyclic AMP-responsive element-binding protein 1) activates APBB1IP [SPIKE; PMID 20864035]
MYC (Myc proto-oncogene protein) inhibits APBB1IP [SPIKE; PMID 17093053]
RAP1A (Ras-related protein Rap-1A) activates APBB1IP [HPRD, KEGG; PMID 15469846]
SRC (Proto-oncogene tyrosine-protein kinase Src) activates APBB1IP [REACH, Wang; PMID 33275877]
Signalling regulators without a cited paper, each activates APBB1IP: PTPN1 [Wang]; TERF2IP [KEGG]
FOXP3 (Forkhead box protein P3) regulates transcription of APBB1IP [HTRIdb; PMID 20554955]
Transcription factors without a cited paper, each regulates transcription of APBB1IP: SPI1 [ARACNe-GTEx, ENCODE-distal, IntAct, PAZAR, ReMap, DoRothEA confidence A]

Intercellular roles and location: intracellular, plasma membrane